EC 2.5.1.17: cob(I)yrinic acid a,c-diamide adenosyltransferase (BRENDA) (part 2 of 6)

Substrates and products (continued):
- ATP + cob(I)alamin => triphosphate + adenosylcob(III)alamin (reaction mechanism: assimilated cobalamin is reduced to co(II)alamin, that then binds to the enzyme-ATP complex, further reduction yields a nucleophilic four coordinated Co1+ intermediate that attacks the 5'-carbon of the cosubstrate ATP to generate adenosylcobalamin and triphosphate, spectroscopic analysis, enzyme-induced base-on/base-off conversion activating the cobalamin substrate for reduction); Homo sapiens [Stich 2005a]
- ATP + cob(I)alamine -> triphosphate + adenosylcob(I)alamine; Salmonella enterica [Pallares 2014]
- ATP + cob(II)alamin -> triphosphate + adenosylcob(II)alamine; Salmonella enterica, Salmonella enterica JE6583 [Park 2015, Pallares 2016, Moore 2014]
- ATP + cob(II)alamine -> triphosphate + adenosylcob(II)alamine; Salmonella enterica [Pallares 2014]
- ATP + cob(II)inamide -> triphosphate + adenosylcob(II)inamide; Salmonella enterica [Pallares 2014]
- ATP + cobalamin -> triphosphate + adenosylcob(III)alamin (enzyme is absolutely specific for ATP or dATP as adenosyl donors, ATP is the preferred adenosyl donor); Salmonella enterica [Johnson 2004]
- ATP + cobalamin => triphosphate + adenosylcobalamin (enzyme is absolutely specific for ATP or dATP as adenosyl donors); Thermoplasma acidophilum [Saridakis 2004]
- ATP + hydroxocobalamin -> ?; Thermoplasma acidophilum [Saridakis 2004]
- ATP + hydroxycobalamin -> adenosylcobalamin + phosphate + diphosphate (37°C, pH 8, 0.5 mM ATP, 0.05 mM hydroxycobalamin, in presence of 1 mM titanium(III)citrate; product: measured by decrease in absorbance at 388 nm); Homo sapiens [Fan 2008]
- ATP + hydroxycobalamin -> tripolyphosphate + adenosylcobalamin + H2O (coenzyme B12 synthesis from vitamin B12, dimethylbenzimidazole arm of vitamin B12 plays no role in substrate positioning, corrinoid adenosylation assay: anaerobic, pH 6, 25°C, 1 or 2 mM FMN, 10 or 20 mM NADH, NAD(P)H: flavin oxidoreductase, 2 h incubation for complete reduction of hydroxycobalamin to cob(II)alamin before initiation of adenosyltransfer; product: measuring difference in absorbance by adenosylcobalamin at 525 nm); Limosilactobacillus reuteri [St Maurice 2008]
- cob(I)alamin + ADP -> adenosylcobalamin + diphosphate; Methanosarcina mazei [Buan 2006a]
- cob(I)alamin + ATP + H2O + H+ -> adenosylcobalamin + diphosphate + phosphate (FMN and NADH are used to reduce cob(III)alamin to cob(I)alamin, the enzyme shows ATP hydrolyzing activity to adenosine and triphosphate in absence of cob(I)alamin); Salmonella enterica [Buan 2006b]
- cob(I)alamin + ATP -> adenosylcobalamin + ? (in the co+ assay the cobalt ion of cobalamin is chemically reduced in solution to cob(I)alamin by Ti(III)citrate, allowing the cob(I)alamin adenosylation reaction to be measured directly. The Co+ assay is performed under anoxic conditions); Limosilactobacillus reuteri [Mera 2009]
- cob(I)alamin + ATP -> adenosylcobalamin + triphosphate; Homo sapiens [Erger 2007, Zhang 2006]
- cob(I)alamin + ATP -> adenosylcobalamin + triphosphate (adenosylation of the corrinoid ring of cob(I)alamin, active site structure, ATP binding motif at the protein N terminus); Limosilactobacillus reuteri, Limosilactobacillus reuteri CRL1098 [St.Maurice 2007]
- cob(I)alamin + ATP -> adenosylcobalamin + triphosphate (cobalamin is a better substrate than cobinamide, the beta-phosphate of ATP is required for binding to the enzyme); Methanosarcina mazei [Buan 2006a]
- cob(I)alamin + ATP -> adenosylcobalamin + triphosphate (dissociation constant (Kd) of wild-type MMAB for hydroxomethylcobalamin is 0.051 mM and for ATP is 0.365 mM, cobalamin enhances the affinity of MMAB for ATP, while ATP does not show detectable effects on cobalamin binding); Homo sapiens [Zhang 2009]
- cob(I)alamin + ATP -> adenosylcobalamin + triphosphate (in vitro reduced flavodoxin provides an electron to generate the co(I)rrinoid substrate in the CobA active site, modeling of enzyme ligand interaction, residues R9 and R165 are important for CobA-FldA docking but not to catalysis, overview); Salmonella enterica [Buan 2005]
- cob(I)alamin + ATP -> adenosylcobalamin + triphosphate (upon binding to LrPduO that is preincubated with ATP, both Co2+corrinoids undergo a partial (40-50%) conversion to distinct paramagnetic Co2+ species. The spectroscopic signatures of these species are consistent with essentially four-coordinate, square-planar Co2+ complexes. For effecting Co2+ to Co1+ reduction the formation of an activated Co2+ corrinoid intermediate that lacks any significant axial bonding interactions is involved to stabilize the redoxactive, Co 3dz2-based molecular orbital); Limosilactobacillus reuteri [Park 2008b]
- cob(I)inamide + ATP -> 5'-deoxy-5'-adenosyl-cob(I)inamide + polyphosphate; Pseudomonas denitrificans (nom. rej.) [Debussche 1991]
- cob(I)inamide + ATP -> adenosylcobinamide + triphosphate (cobalamin is a better substrate than cobinamide, the beta-phosphate of ATP is required for binding to the enzyme); Methanosarcina mazei [Buan 2006a]
- cob(I)inamide + ATP -> adenosylcobinamide + triphosphate (upon binding to LrPduO that is preincubated with ATP, both Co2+corrinoids undergo a partial (40-50%) conversion to distinct paramagnetic Co2+ species. The spectroscopic signatures of these species are consistent with essentially four-coordinate, square-planar Co2+ complexes. For effecting Co2+ to Co1+ reduction the formation of an activated Co2+ corrinoid intermediate that lacks any significant axial bonding interactions is involved to stabilize the redoxactive, Co 3dz2-based molecular orbital); Limosilactobacillus reuteri [Park 2008b]
- cob(I)yric acid + ATP -> 5'-deoxy-5'-adenosyl-cob(I)yric acid + polyphosphate; Pseudomonas denitrificans (nom. rej.) [Debussche 1991]
- cob(I)yrinic acid a,c-diamide + ATP -> 5'-deoxy-5'-adenosyl-cob(I)yrinic acid a,c-diamide + polyphosphate; Pseudomonas denitrificans (nom. rej.) [Debussche 1991]
- cob(II)alamin + ATP -> adenosylcobalamin + ? (in the Co2+ assay the NADPH-dependent flavodoxin protein reductase/flavodoxin system is used to reduce Co2+ to Co+. In this Co2+ assay, the PduO enzyme must bind cob(II)alamin and facilitate the generation of cob(I)alamin in its active site); Limosilactobacillus reuteri [Mera 2009]
- cob(II)alamin -> cob(I)alamin (G97, T161, and H183 possible role in stabilizing four-coordinate, cob(II)alamin C-terminal His-tagged enzyme binds cob(II)alamin base-off while N-terminal His-tagged enzyme binds it base-on (impaired base-off transition), only mutants S68F, K78Q, K78R, R186W, and R190C also bind cob(II)alamin base-off); Homo sapiens [Fan 2008]
- CTP + cob(I)alamin + H2O -> cytidylcobalamin + diphosphate + phosphate (37°C); Limosilactobacillus reuteri [Mera 2007]
- CTP + cob(I)alamin -> triphosphate + cytosylcobalamin (polymorphic variants 239K and 239M, 9% activity compared to ATP with enzyme variant 239K, 6% activity compared to ATP with enzyme variant 239M); Homo sapiens [Leal 2004]
- cyanocob(I)alamin + ATP -> tripolyphosphate + alpha-(5,6-dimethylbenzimidazolyl)deoxyadenosylcobamide; Clostridium tetanomorphum [Vitols 1966, Mudd 1973]
- dATP + cob(I)alamin -> tripolyphosphate + deoxyadenosylcobalamin; Thermoplasma acidophilum [Saridakis 2004]
- dATP + cobalamin -> triphosphate + deoxyadenosylcob(III)alamin (enzyme is absolutely specific for ATP or dATP as adenosyl donors, dATP results in 21% of the activity with ATP); Salmonella enterica [Johnson 2004]
- dATP + cobalamin => triphosphate + deoxyadenosylcobalamin (enzyme is absolutely specific for ATP or dATP as adenosyl donors); Thermoplasma acidophilum [Saridakis 2004]
- GTP + cob(I)alamin + H2O -> guanosylcobalamin + diphosphate + phosphate (37°C); Limosilactobacillus reuteri [Mera 2007]
- GTP + cob(I)alamin -> triphosphate + guanosylcobalamin (polymorphic variants 239K and 239M, 16% activity compared to ATP with enzyme variant 239K, 14% activity compared to ATP with enzyme variant 239M); Homo sapiens [Leal 2004]
- ITP + cob(I)alamin + H2O -> inosylcobalamin + diphosphate + phosphate (37°C); Limosilactobacillus reuteri [Mera 2007]
- UTP + cob(I)alamin + H2O -> uridylcobalamin + diphosphate + phosphate (37°C); Limosilactobacillus reuteri [Mera 2007]
- UTP + cob(I)alamin -> triphosphate + uridylcobalamin (polymorphic variants 239K and 239M, 8% activity compared to ATP with enzyme variant 239K, 6% activity compared to ATP with enzyme variant 239M); Homo sapiens [Leal 2004]

Cofactors:
- no activity with AMP as cofactor; Salmonella enterica [Buan 2006b]
- ADP; Methanosarcina mazei [Buan 2006a]
- ADP (about 80% of the activity with ATP); Salmonella enterica [Buan 2006b]
- ATP; Salmonella enterica, Homo sapiens [Buan 2005, Erger 2007, Zhang 2006]
- ATP (ATP binding motif at the protein N terminus); Limosilactobacillus reuteri [St.Maurice 2007]
- ATP (preferred cofactor, the beta-phosphate is required playing a role in nucleotide recognition and/or binding); Salmonella enterica [Buan 2006b]
- ATP (the beta-phosphate of ATP is required for binding to the enzyme); Methanosarcina mazei [Buan 2006a]
- ATP (twenty residues at the enzymes N-terminus become ordered upon binding of ATP to form an ATP-binding site, structure, overview); Homo sapiens [Schubert 2006]
- CTP (about 40% activity compared to ATP); Salmonella enterica [Buan 2006b]
- dATP (about 25% of the activity with ATP); Salmonella enterica [Buan 2006b]
- flavodoxin A (in vitro reduced flavodoxin provides an electron to generate the co(I)rrinoid substrate in the CobA active site, modeling of enzyme ligand interaction, residues R9 and R165 are important for CobA-FldA docking but not to catalysis, overview); Salmonella enterica [Buan 2005]
- GTP (about 5% activity compared to ATP); Salmonella enterica [Buan 2006b]
- heme (PduOC apoprotein shows strong heme binding. Octameric assembly with four heme moieities. The four heme groups are highly solvent-exposed and the heme iron is hexa-coordinated with bis-His ligation by histidines from different monomers. The absence of the C-terminal domain in PduO does not affect adenosyltransferase activity in vitro); Salmonella enterica [Ortiz de Orue Lucana 2016]
- ITP (about 8% activity compared to ATP); Salmonella enterica [Buan 2006b]
- UTP (about 10% activity compared to ATP); Salmonella enterica [Buan 2006b]

Metals and ions:
- Ca2+ has no effect on enzyme activity; Salmonella enterica [Johnson 2004]
- EutT ATP:Co(I)rrinoid adenosyltransferases in Listeria monocytogenes and other Firmicutes does not require a metal ion for activity; Listeria monocytogenes [Costa 2018]
- no activation by Ca2+ or Cd2+; Clostridium tetanomorphum, Propionibacterium freudenreichii subsp. shermanii [Vitols 1966, Mudd 1973]
- no activation by Na+ and Mg2+; Methanosarcina mazei [Buan 2006a]
- no activity with Ni2+ and Ca2+; Thermoplasma acidophilum [Saridakis 2004]
- no stimulation by Ca2+, Mg2+, Na+, and K+; Salmonella enterica [Buan 2006b]
- the enzyme does not require a divalent metal cofactor for catalytic activity; Listeria monocytogenes [Stracey 2018]
- Ca2+ (activates 2.5fold); Methanosarcina mazei [Buan 2006a]
- Co2+; Salmonella enterica subsp. enterica serovar Typhimurium [Suh 1995]
- Co2+ (1.75fold activation); Methanosarcina mazei [Buan 2006a]
- Co2+ (activates, KD: 0.27 mM); Thermoplasma acidophilum [Saridakis 2004]
- Co2+ (activation, less effective than Mn2+); Clostridium tetanomorphum [Vitols 1966, Mudd 1973]
- Co2+ (activity with divalent cations in descending order: Mg2+, Mn2+, Co2+); Salmonella enterica [Johnson 2004]
- Co2+ (enzyme depends absolutely on divalent cations in the descending order Mg2+, Mn2+, Co2+, 39% of the activity with Mg2+); Thermoplasma acidophilum [Saridakis 2004]
- Co2+ (tetradentate coordination for the cobalt ion, binding structure, overview. In the four-coordinate state, the lower ligand and entire nucleotide arm are displaced by Phe91 and Trp93 and the N-terminal helix from the opposing subunit. This yields a closed active site or conformation for the enzyme. Relative to the five-coordinate cob(II)alamin state, this displacement involves a conformational change in the loop that extends from Met87 to Cys105 and includes a change in the orientation of Phe91 and Trp93); Salmonella enterica [Moore 2012]
- Cs+ (activation); Lactobacillus leichmannii [Beck 1980]
- Fe2+ (required); Salmonella enterica [Pallares 2016]
- Fe2+ (required and contained by EutT); Salmonella enterica [Buan 2004]
- Fe2+ (required for maximum activity); Salmonella enterica [Moore 2014]
- K+; Propionibacterium freudenreichii subsp. shermanii, Clostridium tetanomorphum, Salmonella enterica subsp. enterica serovar Typhimurium, Salmonella enterica, Bos taurus, Homo sapiens [Mudd 1973, Beck 1980, Suh 1995, Fonseca 2001, Johnson 2001, Leal 2003]
- K+ (activation); Lactobacillus leichmannii [Beck 1980]
- K+ (may be acting upon a step in the reduction of hydroxocobamide); Propionibacterium freudenreichii subsp. shermanii [Beck 1980]
- Mg2+; Propionibacterium freudenreichii subsp. shermanii, Salmonella enterica subsp. enterica serovar Typhimurium, Salmonella enterica, Bos taurus, Homo sapiens, Limosilactobacillus reuteri [Mudd 1973, Beck 1980, Suh 1995, Fonseca 2001, Johnson 2001, Fonseca 2002, Leal 2003, St.Maurice 2007, Zhang 2006]
- Mg2+ (activates, KD: 0.11 mM); Thermoplasma acidophilum [Saridakis 2004]
- Mg2+ (activation, less effective than Mn2+); Clostridium tetanomorphum, Lactobacillus leichmannii, Serratia plymuthica [Vitols 1966, Mudd 1973, Beck 1980, Sato 1984]
- Mg2+ (activity decreases in absence of Mg2+ by 20%); Homo sapiens [Leal 2004]
- Mg2+ (enzyme depends absolutely on divalent cations in the descending order Mg2+, Mn2+, Co2+); Thermoplasma acidophilum [Saridakis 2004]
- Mg2+ (required); Bacillus cereus, Salmonella enterica [Park 2011, Park 2015]
- Mg2+ (required for activity, in absence of Mg2+ activity is reduced to 32% of maximum activity, activity with divalent cations in descending order: Mg2+, Mn2+, Co2+); Salmonella enterica [Johnson 2004]
- Mn2+; Clostridium tetanomorphum, Lactobacillus leichmannii, Pseudomonas denitrificans (nom. rej.), Serratia plymuthica, Salmonella enterica subsp. enterica serovar Typhimurium, Salmonella enterica [Vitols 1966, Mudd 1973, Beck 1980, Debussche 1991, Sato 1984, Suh 1995, Fonseca 2001, Buan 2005]
- Mn2+ (32% stimulation); Salmonella enterica [Buan 2006b]
- Mn2+ (activates, KD: 0.11 mM); Thermoplasma acidophilum [Saridakis 2004]
- Mn2+ (activity with divalent cations in descending order: Mg2+, Mn2+, Co2+); Salmonella enterica [Johnson 2004]
- Mn2+ (enzyme depends absolutely on divalent cations in the descending order Mg2+, Mn2+, Co2+, 83% of the activity with Mg2+); Thermoplasma acidophilum [Saridakis 2004]
- Na+ (activation); Lactobacillus leichmannii [Beck 1980]
- Ni2+ (1.5fold activation); Methanosarcina mazei [Buan 2006a]
- titanium citrate; Salmonella enterica [Johnson 2004]
- Zn2+; Propionibacterium freudenreichii subsp. shermanii [Mudd 1973]
- Zn2+ (1.25fold activation); Methanosarcina mazei [Buan 2006a]
- Zn2+ (activation, less effective than Mn2+); Clostridium tetanomorphum [Vitols 1966, Mudd 1973]
- Zn2+ (required); Salmonella enterica [Park 2015, Pallares 2016]

Activators (+):
- ATP (induces formation of activated Co2+ species); Homo sapiens [Stich 2005a]
- ATP (the enzyme loses activity in the absence of ATP); Salmonella enterica [Moore 2014]
- coenzyme B12 (i.e. adenosylcob(III)alamin, is required for stimulation of eut operon expression); Salmonella enterica, Salmonella enterica subsp. enterica serovar Typhimurium [Buan 2004]
- KCl (below 50 mM); Thermoplasma acidophilum [Saridakis 2004]

Inhibitors (-):
- CTP, GTP, UTP, and AMP are no inhibitors; Salmonella enterica [Johnson 2004]
- alpha,beta-methylene-substituted derivatives of ATP are poor inhibitors; Salmonella enterica [Fonseca 2002]
- no inhibition by cobyrinic acid, hydrogenobyrinic acid; Pseudomonas denitrificans (nom. rej.) [Debussche 1991]
- no inhibition by phosphate; Clostridium tetanomorphum [Vitols 1966]
- no inhibition of EutT by phosphate; Salmonella enterica [Buan 2006b]
- 2'-deoxyadenosine (weak inhibition); Salmonella enterica [Johnson 2004]
- 5'-mercapto-5'-deoxyadenosine-5'-triphosphate (complete inhibition at a 3 mM concentration); Salmonella enterica [Fonseca 2002]
- adenine (weak inhibition); Salmonella enterica [Johnson 2004]
- adenosine (weak inhibition); Salmonella enterica [Johnson 2004]
- ADP (about 90% inhibition); Salmonella enterica [Johnson 2004]
- bathophenanthroline (inhibition of EutT); Salmonella enterica [Buan 2004]
- Ca2+; Lactobacillus leichmannii [Beck 1980]
- Cd2+; Lactobacillus leichmannii [Beck 1980]
- Cd2+ (complete inhibition); Salmonella enterica [Johnson 2004]
- cob(I)alamin (substrate inhibition at more than 0.008 mM in presence of subsaturating concentrations of ATP (0.003 mM)); Limosilactobacillus reuteri [Mera 2007]
- cobinamide (substrate inhibition); Limosilactobacillus reuteri [St Maurice 2008]
- cobinamide (substrate inhibition at more than 0.005 mM in presence of subsaturating concentrations of ATP (0.003 mM)); Limosilactobacillus reuteri [Mera 2007]
- Cu2+ (complete inhibition); Salmonella enterica [Johnson 2004]
- diphosphate; Clostridium tetanomorphum, Lactobacillus leichmannii [Vitols 1966, Mudd 1973, Beck 1980]
- diphosphate (28% inhibition); Methanosarcina mazei [Buan 2006a]
- diphosphate (about 50% inhibition of EutT); Salmonella enterica [Buan 2006b]
- EDTA; Clostridium tetanomorphum [Vitols 1966, Mudd 1973]
- hydrogenobyrinic acid a,c-diamide (cobalt-free analogue of cobyrinic acid a,c-diamide); Pseudomonas denitrificans (nom. rej.) [Debussche 1991]
- Mn2+ (50% inhibition); Methanosarcina mazei [Buan 2006a]
- Mn2+ (above 10 mM); Lactobacillus leichmannii [Beck 1980]
- Ni2+ (62% inhibition, single-site binding); Salmonella enterica [Buan 2006b]
- Ni2+ (complete inhibition); Salmonella enterica [Johnson 2004]
- Trimetaphosphate; Clostridium tetanomorphum [Vitols 1966, Mudd 1973]
- Triphosphate; Salmonella enterica [Fonseca 2002]
- Triphosphate (about 40% inhibition of EutT); Salmonella enterica [Buan 2006b]
- tripolyphosphate; Clostridium tetanomorphum, Lactobacillus leichmannii, Pseudomonas denitrificans (nom. rej.) [Vitols 1966, Mudd 1973, Beck 1980, Debussche 1991]
- TWYYGEAQCDWDD68 (competitive 30% inhibition of flavodoxin-dependent adenosylcobalamin synthesis by a FldA peptide TWYYGEAQCDWDD68, the inhibition depends on residues Glu61 and Asp68, overview, no inhibition by peptides TWYYGAAQCDWDA68 and WPTAGYHFEASKG132); Salmonella enterica [Buan 2005]
- Zn2+; Lactobacillus leichmannii [Beck 1980]
- Zn2+ (77% inhibition, single-site binding); Salmonella enterica [Buan 2006b]
- Zn2+ (complete inhibition); Salmonella enterica [Johnson 2004]

Ki:
- 0.0013 mM for TWYYGEAQCDWDD68 (37°C, recombinant wild-type enzyme); Salmonella enterica [Buan 2005]

KM:
- elevated for either ATP or cobalamin or both substrates in case of mutants which show decreased adenosylcobalamin synthesis activity that can be partly corrected by increased hydroxycobalamin concentration; Homo sapiens [Fan 2008]
- kinetics; Salmonella enterica [Johnson 2004, Buan 2006b]
- kinetics for wild-type and mutants enzymes from two different assay methods, overview; Salmonella enterica [Moore 2012]
- large changes in KM for both substrates for mutants R76G, F83S and S126L; Homo sapiens [Fan 2008]
- steady-state kinetics; Homo sapiens [Zhang 2006]
- wild-type kinetics by mutants G97E, C119Y, T161I, and H183Y; Homo sapiens [Fan 2008]
- wild-type: KM for CTP and UTP increased relative to ATP; Limosilactobacillus reuteri [Mera 2007]
- wild-type: KM for GTP and ITP 530-13000fold increased relative to ATP; Limosilactobacillus reuteri [Mera 2007]
- 0.00007 mM for cob(I)alamin (mutant DELTAS183, Co+ assay); Limosilactobacillus reuteri [Mera 2009]
- 0.000096 mM for cob(I)inamide; Limosilactobacillus reuteri [Park 2008b]
- 0.00011 mM for cob(I)alamin (mutant F187A, Co+ assay); Limosilactobacillus reuteri [Mera 2009]
- 0.00013 mM for cob(I)alamin; Limosilactobacillus reuteri [St.Maurice 2007, Park 2008b]
- 0.00013 mM for cob(I)alamin (wild-type, Co+ assay); Limosilactobacillus reuteri [Mera 2009]
- 0.00019 mM for cob(I)alamin (mutant F163A, Co+ assay); Limosilactobacillus reuteri [Mera 2009]
- 0.0003 mM for ATP (pH 8.0, 25°C, recombinant CobA mutant F91Y); Salmonella enterica [Moore 2012]
- 0.00037 mM for cob(I)alamin (pH 8.0, 37°C, recombinant wild-type GST-tagged enzyme); Homo sapiens [Zhang 2006]
- 0.00055 mM for cob(I)alamin (mutant F112Y, Co+ assay); Limosilactobacillus reuteri [Mera 2009]
- 0.00077 mM for cob(I)alamin (mutant F112W, Co+ assay); Limosilactobacillus reuteri [Mera 2009]
- 0.001 mM for cob(I)alamin (pH 8.0, 25°C, recombinant CobA mutant F91Y); Salmonella enterica [Moore 2012]
- 0.001 mM for cob(I)alamin (pH 8.0, 37°C); Methanosarcina mazei [Buan 2006a]
- 0.0012 mM for ATP (mutant F112Y, Co+ assay); Limosilactobacillus reuteri [Mera 2009]
- 0.0012 mM for ATP (mutant F187A, Co+ assay); Limosilactobacillus reuteri [Mera 2009]
- 0.0012 mM for cob(I)alamin (recombinant enzyme variant 239K); Homo sapiens [Leal 2004]
- 0.00158 mM for cob(I)alamin (N-terminally octa-His tagged wild-type, in presence of 0.5 mM ATP); Homo sapiens [Fan 2008]
- 0.0016 mM for 2'-deoxy-ATP; Limosilactobacillus reuteri [Mera 2007]
- 0.0016 mM for cob(I)alamin (C-terminally octa-His tagged wild-type, in presence of 0.5 mM ATP); Homo sapiens [Fan 2008]
- 0.0016 mM for cob(I)alamin (native wild-type, in presence of 0.5 mM ATP); Homo sapiens [Fan 2008]
- 0.0016 mM for cob(I)alamin (recombinant enzyme variant 239M); Homo sapiens [Leal 2004]
- 0.00172 mM for cob(I)alamin (mutant D218N, in presence of 0.5 mM ATP); Homo sapiens [Fan 2008]
- 0.00186 mM for cob(I)alamin (mutant S68F, in presence of 0.5 mM ATP); Homo sapiens [Fan 2008]
- 0.0019 mM for cob(I)alamin (mutant F112A, Co+ assay); Limosilactobacillus reuteri [Mera 2009]
- 0.00194 mM for cob(I)alamin (mutant D64G, in presence of 0.5 mM ATP); Homo sapiens [Fan 2008]
- 0.002 mM for ATP (mutant F112W, Co+ assay); Limosilactobacillus reuteri [Mera 2009]
- 0.002 mM for ATP (pH 8.0, 25°C, recombinant CobA mutant F91A/W93D); Salmonella enterica [Moore 2012]
- 0.002 mM for ATP (pH 8.0, 25°C, recombinant CobA mutant W93Y); Salmonella enterica [Moore 2012]
- 0.002 mM for cob(I)alamin (pH 8.0, 25°C, recombinant CobA mutant W93D); Salmonella enterica [Moore 2012]
- 0.002 mM for cob(I)alamin (pH 8.0, 25°C, recombinant CobA mutant W93H); Salmonella enterica [Moore 2012]
- 0.0022 mM for ATP; Limosilactobacillus reuteri [St.Maurice 2007, Mera 2007]
- 0.0022 mM for ATP (wild-type, Co+ assay); Limosilactobacillus reuteri [Mera 2009]
- 0.00224 mM for cob(I)alamin (mutant G63E, in presence of 0.5 mM ATP); Homo sapiens [Fan 2008]
- 0.00225 mM for cob(I)alamin (mutant K78R, in presence of 0.5 mM ATP); Homo sapiens [Fan 2008]
- 0.00252 mM for cob(I)alamin (mutant G97E, in presence of 0.5 mM ATP); Homo sapiens [Fan 2008]
- 0.0026 mM for ATP (mutant F112H, Co+ assay); Limosilactobacillus reuteri [Mera 2009]
- 0.00271 mM for cob(I)alamin (mutant T161I, in presence of 0.5 mM ATP); Homo sapiens [Fan 2008]
- 0.0028 mM for ATP (pH 8.0, 37°C); Salmonella enterica subsp. enterica serovar Typhimurium [Suh 1995]
- 0.0028 mM for cob(I)alamin (mutant F112H, Co+ assay); Limosilactobacillus reuteri [Mera 2009]
- 0.00287 mM for ATP (mutant D218N, in presence of 0.05 mM cob(I)alamin); Homo sapiens [Fan 2008]
- 0.003 mM for ATP (pH 8.0, 25°C, recombinant CobA mutant F91H); Salmonella enterica [Moore 2012]
- 0.003 mM for ATP (pH 8.0, 25°C, recombinant CobA mutant W93A); Salmonella enterica [Moore 2012]
- 0.003 mM for ATP (pH 8.0, 25°C, recombinant CobA mutant W93D); Salmonella enterica [Moore 2012]
- 0.003 mM for ATP (pH 8.0, 37°C); Methanosarcina mazei [Buan 2006a]
- 0.003 mM for cob(I)alamin (pH 8.0, 25°C, recombinant CobA mutant F91A/W93D); Salmonella enterica [Moore 2012]
- 0.003 mM for cob(I)alamin (pH 8.0, 25°C, recombinant CobA mutant F91H); Salmonella enterica [Moore 2012]
- 0.003 mM for Cobalamin (pH 8.0, 70°C, wild-type enzyme, in presence of Mg2+); Thermoplasma acidophilum [Saridakis 2004]
- 0.003 mM for hydroxocobalamin; Thermoplasma acidophilum [Saridakis 2004]
- 0.003 mM for hydroxocobalamin (+/- 0.0004); Thermoplasma acidophilum [Saridakis 2004]
- 0.00303 mM for cob(I)alamin (mutant G97R, in presence of 0.5 mM ATP); Homo sapiens [Fan 2008]
- 0.0031 mM for ATP (mutant DELTAS183, Co+ assay); Limosilactobacillus reuteri [Mera 2009]
- 0.004 mM for cob(I)alamin (at pH 7.0 and 37°C); Salmonella enterica [Moore 2014]
- 0.004 mM for cob(I)alamin (pH 8.0, 25°C, recombinant wild-type CobA); Salmonella enterica [Moore 2012]
- 0.004 mM for Cobalamin (pH 8.0, 70°C, mutant R124A, in presence of Mg2+); Thermoplasma acidophilum [Saridakis 2004]
- 0.0041 mM for cob(I)alamin (pH 7.0, 37°C, recombinant enzyme); Salmonella enterica [Buan 2006b]
- 0.0045 mM for cob(I)alamin (pH 8.0, 37°C, recombinant full length wild-type enzyme); Salmonella enterica [Johnson 2004]
- 0.005 mM for ATP (mutant T161I, in presence of 0.05 mM cob(I)alamin); Homo sapiens [Fan 2008]
- 0.005 mM for ATP (wild-type, Co2+ assay); Limosilactobacillus reuteri [Mera 2009]
- 0.005 mM for cob(I)alamin (pH 8.0, 25°C, recombinant CobA mutant F91A); Salmonella enterica [Moore 2012]
- 0.005 mM for cob(I)alamin (pH 8.0, 25°C, recombinant CobA mutant F91W); Salmonella enterica [Moore 2012]
- 0.00513 mM for cob(I)alamin (mutant C119Y, in presence of 0.5 mM ATP); Homo sapiens [Fan 2008]
- 0.0052 mM for cob(I)alamin (pH 8.0, 37°C); Salmonella enterica subsp. enterica serovar Typhimurium [Suh 1995]
- 0.00523 mM for ATP (mutant G97E, in presence of 0.05 mM cob(I)alamin); Homo sapiens [Fan 2008]
- 0.006 mM for ATP (pH 8.0, 25°C, recombinant CobA mutant F91W/W93F); Salmonella enterica [Moore 2012]
- 0.0063 mM for ATP (recombinant enzyme variant 239K); Homo sapiens [Leal 2004]
- 0.0068 mM for ATP (pH 8.0, 37°C, recombinant wild-type GST-tagged enzyme); Homo sapiens [Zhang 2006]
- 0.0069 mM for ATP (native wild-type, in presence of 0.05 mM cob(I)alamin); Homo sapiens [Fan 2008]
- 0.0069 mM for ATP (recombinant enzyme variant 239M); Homo sapiens [Leal 2004]
- 0.007 mM for ATP (pH 8.0, 25°C, recombinant wild-type CobA); Salmonella enterica [Moore 2012]
- 0.00713 mM for cob(I)alamin (mutant H183Y, in presence of 0.5 mM ATP); Homo sapiens [Fan 2008]
- 0.00719 mM for ATP (N-terminally octa-His tagged wild-type, in presence of 0.05 mM cob(I)alamin); Homo sapiens [Fan 2008]
- 0.00735 mM for ATP (C-terminally octa-His tagged wild-type, in presence of 0.05 mM cob(I)alamin); Homo sapiens [Fan 2008]
- 0.0078 mM for cob(II)alamin (wild-type, Co2+ assay); Limosilactobacillus reuteri [Mera 2009]
- 0.0079 mM for ATP (mutant F187A, Co2+ assay); Limosilactobacillus reuteri [Mera 2009]
- 0.00826 mM for ATP (mutant K78R, in presence of 0.05 mM cob(I)alamin); Homo sapiens [Fan 2008]
- 0.009 mM for ATP (pH 8.0, 25°C, recombinant CobA mutant F91A); Salmonella enterica [Moore 2012]
- 0.009 mM for ATP (pH 8.0, 25°C, recombinant CobA mutant F91W); Salmonella enterica [Moore 2012]
- 0.009 mM for cob(I)alamin (pH 8.0, 25°C, recombinant CobA mutant F91W/W93F); Salmonella enterica [Moore 2012]
- 0.00909 mM for cob(I)alamin (mutant R76G, in presence of 0.5 mM ATP); Homo sapiens [Fan 2008]
- 0.0099 mM for ATP (mutant DELTAS183, Co2+ assay); Limosilactobacillus reuteri [Mera 2009]
- 0.00997 mM for ATP (mutant H183Y, in presence of 0.05 mM cob(I)alamin); Homo sapiens [Fan 2008]
- 0.01 mM for ATP (pH 7.0, 37°C, recombinant enzyme); Salmonella enterica [Buan 2006b]
- 0.01 mM for cyanocob(I)alamin; Clostridium tetanomorphum [Mudd 1973]
- 0.01 mM for cyanocob(I)alamin (pH 8.0, 37°C, i.e. vitamin B12, reduced form); Clostridium tetanomorphum [Vitols 1966]
- 0.0104 mM for ATP (mutant F112H, Co2+ assay); Limosilactobacillus reuteri [Mera 2009]
- 0.011 mM for cob(I)alamin (pH 8.0, 25°C, recombinant CobA mutant W93A); Salmonella enterica [Moore 2012]
- 0.012 mM for cob(I)alamin (pH 8.0, 25°C, recombinant CobA mutant W93F); Salmonella enterica [Moore 2012]
- 0.0124 mM for ATP (mutant G63E, in presence of 0.05 mM cob(I)alamin); Homo sapiens [Fan 2008]
- 0.0141 mM for ATP (mutant C119Y, in presence of 0.05 mM cob(I)alamin); Homo sapiens [Fan 2008]
- 0.0143 mM for cob(I)alamin (mutant S126L, in presence of 0.5 mM ATP); Homo sapiens [Fan 2008]
- 0.015 mM for cob(II)alamin (mutant F187A, Co2+ assay); Limosilactobacillus reuteri [Mera 2009]
- 0.0159 mM for ATP (mutant F163A, Co+ assay); Limosilactobacillus reuteri [Mera 2009]
- 0.016 mM for ATP; Clostridium tetanomorphum [Mudd 1973]
- 0.016 mM for ATP (pH 8.0, 37°C); Clostridium tetanomorphum [Vitols 1966]
- 0.016 mM for cob(I)alamin (pH 8.0, 25°C, recombinant CobA mutant W93Y); Salmonella enterica [Moore 2012]
- 0.016 mM for cob(II)alamin (mutant DELTAS183, Co2+ assay); Limosilactobacillus reuteri [Mera 2009]

References:
[Vitols 1966] Vitols, E.; Walker, G.A.; Huennekens, F.M. Enzymatic conversion of vitamin B-12s to a cobamide coenzyme, alpha-(5,6-dimethylbenzimidazolyl)deoxyadenosylcobamide (adenosyl-B-12) (1966), J. Biol. Chem., 241, 1455-1461.
[Mudd 1973] Mudd, S.H. The adenosyltransferases (1973), The Enzymes, 3rd. Ed. (Boyer P. D. ed. ), 8, 121-154.
[Beck 1980] Beck, W.S. Ribosome-associated vitamin B12s adenosylating enzyme of Lactobacillus leichmannii (1980), Methods Enzymol., 67, 41-56.
[Debussche 1991] Debussche, L.; Couder, M.; Thibaut, D.; Cameron, B.; Crouzet, J.; Blanche, F. Purification and partial characterization of Cob(I)alamin adenosyltransferase from Pseudomonas denitrificans (1991), J. Bacteriol., 173, 6300-6302.
[Sato 1984] Sato, K.; Nakashima, T.; Shimizu, S. Assay, purification and characterization of cob(I)alamin adenosyltransferase of Protaminobacter ruber (1984), J. Nutr. Sci. Vitaminol., 30, 405-413.
[Suh 1995] Suh, S.J.; Escalante-Semerena, J.C. Purification and initial characterization of the ATP:corrinoid adenosyltransferase encoded by the cobA gene of Salmonella typhimurium (1995), J. Bacteriol., 177, 921-925.
[Fonseca 2001] Fonseca, M.V.; Escalante-Semerena, J.C. An in vitro reducing system for the enzymic conversion of cobalamin to adenosylcobalamin (2001), J. Biol. Chem., 276, 32101-32108.
[Johnson 2001] Johnson, C.L.; Pechonick, E.; Park, S.D.; Havemann, G.D.; Leal, N.A.; Bobik, T.A. Functional genomic, biochemical, and genetic characterization of the Salmonella pduO gene, an ATP:cob(I)alamin adenosyltransferase gene (2001), J. Bacteriol., 183, 1577-1584.
[Fonseca 2002] Fonseca, M.V.; Buan, N.R.; Horswill, A.R.; Rayment, I.; Escalante-Semerena, J.C. The ATP:co(I)rrinoid adenosyltransferase (CobA) enzyme of Salmonella enterica requires the 2'-OH group of ATP for function and yields inorganic triphosphate as its reaction byproduct (2002), J. Biol. Chem., 277, 33127-33131.
[Leal 2003] Leal, N.A.; Park, S.D.; Kima, P.E.; Bobik, T.A. Identification of the human and bovine ATP:Cob(I)alamin adenosyltransferase cDNAs based on complementation of a bacterial mutant (2003), J. Biol. Chem., 278, 9227-9234.
[Saridakis 2004] Saridakis, V.; Yakunin, A.F.; Xu, X.; Anandakumar, P.; Pennycooke, M.; Gu, J.; Cheung, F.; Lew, J.M.; Sanishvili, N.; Joachimiak, A.; Arrowsmith, C.H.; Edwards, A.M.; Christendat, D. The structural basis for methylmalonic aciduria. The crystal structure of archaeal ATP:cobalamin adenosyltransferase (2004), J. Biol. Chem., 279, 23646-23653.
[Stich 2005a] Stich, T.A.; Yamanishi, M.; Banerjee, R.; Brunold, T.C. Spectroscopic evidence for the formation of a four-coordinate Co2+ cobalamin species upon binding to the human ATP:cobalamin adenosyltransferase (2005), J. Am. Chem. Soc., 127, 7660-7661.
[Buan 2004] Buan, N.R.; Suh, S.J.; Escalante-Semerena, J.C. The eutT gene of Salmonella enterica encodes an oxygen-labile, metal-containing ATP:corrinoid adenosyltransferase enzyme (2004), J. Bacteriol., 186, 5708-5714.
[Johnson 2004] Johnson, C.L.; Buszko, M.L.; Bobik, T.A. Purification and initial characterization of the Salmonella enterica PduO ATP:Cob(I)alamin adenosyltransferase (2004), J. Bacteriol., 186, 7881-7887.
[Leal 2004] Leal, N.A.; Olteanu, H.; Banerjee, R.; Bobik, T.A. Human ATP:cob(I)alamin adenosyltransferase and its interaction with methionine synthase reductase (2004), J. Biol. Chem., 279, 47536-47542.
[Schubert 2006] Schubert, H.L.; Hill, C.P. Structure of ATP-bound human ATP:cobalamin adenosyltransferase (2006), Biochemistry, 45, 15188-15196.
[Buan 2006a] Buan, N.R.; Rehfeld, K.; Escalante-Semerena, J.C. Studies of the CobA-type ATP:Co(I)rrinoid adenosyltransferase enzyme of Methanosarcina mazei strain Go1 (2006), J. Bacteriol., 188, 3543-3550.
[Buan 2005] Buan, N.R.; Escalante-Semerena, J.C. Computer-assisted docking of flavodoxin with the ATP:Co(I)rrinoid adenosyltransferase (CobA) enzyme reveals residues critical for protein-protein interactions but not for catalysis (2005), J. Biol. Chem., 280, 40948-40956.
[Buan 2006b] Buan, N.R.; Escalante-Semerena, J.C. Purification and initial biochemical characterization of ATP:Cob(I)alamin adenosyltransferase (EutT) enzyme of Salmonella enterica (2006), J. Biol. Chem., 281, 16971-16977.
[St.Maurice 2007] St.Maurice, M.; Mera, P.E.; Taranto, M.P.; Sesma, F.; Escalante-Semerena, J.C.; Rayment, I. Structural characterization of the active site of the PduO-type ATP:Co(I)rrinoid adenosyltransferase from Lactobacillus reuteri (2007), J. Biol. Chem., 282, 2596-2605.
[Erger 2007] Erger, K.E.; Conlon, T.J.; Leal, N.A.; Zori, R.; Bobik, T.A.; Flotte, T.R. In vivo expression of human ATP:cob(I)alamin adenosyltransferase (ATR) using recombinant adeno-associated virus (rAAV) serotypes 2 and 8 (2007), J. Gene Med., 9, 462-469.
[Zhang 2006] Zhang, J.; Dobson, C.M.; Wu, X.; Lerner-Ellis, J.; Rosenblatt, D.S.; Gravel, R.A. Impact of cblB mutations on the function of ATP:cob(I)alamin adenosyltransferase in disorders of vitamin B12 metabolism (2006), Mol. Genet. Metab., 87, 315-322.
[Mera 2007] Mera, P.E.; St Maurice, M.; Rayment, I.; Escalante-Semerena, J.C. Structural and functional analyses of the human-type corrinoid adenosyltransferase (PduO) from Lactobacillus reuteri (2007), Biochemistry, 46, 13829-13836.
[Fan 2008] Fan, C.; Bobik, T.A. Functional characterization and mutation analysis of human ATP:Cob(I)alamin adenosyltransferase (2008), Biochemistry, 47, 2806-2813.
[St Maurice 2008] St Maurice, M.; Mera, P.; Park, K.; Brunold, T.C.; Escalante-Semerena, J.C.; Rayment, I. Structural characterization of a human-type corrinoid adenosyltransferase confirms that coenzyme B12 is synthesized through a four-coordinate intermediate (2008), Biochemistry, 47, 5755-5766.
[Park 2008b] Park, K.; Mera, P.; Escalante-Semerena, J.; Brunold, T. Kinetic and spectroscopic studies of the ATP:corrinoid adenosyltransferase PduO from Lactobacillus reuteri: Substrate specificity and insights into the mechanism of Co(II)corrinoid reduction (2008), Biochemistry, 47, 9007-9015.
[Mera 2009] Mera, P.; Maurice, M.; Rayment, I.; Escalante-Semerena, J. Residue Phe112 of the human-type corrinoid adenosyltransferase (PduO) enzyme of lactobacillus reuteri is critical to the formation of the four-coordinate Co(II) corrinoid substrate and to the activity of the enzyme (2009), Biochemistry, 48, 3138-3145.
[Zhang 2009] Zhang, J.; Wu, X.; Padovani, D.; Schubert, H.; Gravel, R. Ligand-binding by catalytically inactive mutants of the cblB complementation group defective in human ATP:cob(I)alamin adenosyltransferase (2009), Mol. Genet. Metab., 98, 278-284.
[Park 2011] Park, A.K.; Chi, Y.M.; Moon, J.H. Crystal structure of PduO-Type ATP:Cob(I)alamin adenosyltransferase from Bacillus cereus in a complex with ATP (2011), Biochem. Biophys. Res. Commun., 408, 417-421.
[Moore 2012] Moore, T.C.; Newmister, S.A.; Rayment, I.; Escalante-Semerena, J.C. Structural insights into the mechanism of four-coordinate Cob(II)alamin formation in the active site of the Salmonella enterica ATP:Co(I)rrinoid adenosyltransferase enzyme: critical role of residues Phe91 and Trp93 (2012), Biochemistry, 51, 9647-9657.
[Park 2015] Park, K.; Mera, P.E.; Moore, T.C.; Escalante-Semerena, J.C.; Brunold, T.C. Unprecedented mechanism employed by the Salmonella enterica EutT ATP:Co(I)rrinoid adenosyltransferase precludes adenosylation of incomplete Co(II)rrinoids (2015), Angew. Chem. Int. Ed. Engl., 54, 7158-7161.
[Pallares 2014] Pallares, I.G.; Moore, T.C.; Escalante-Semerena, J.C.; Brunold, T.C. Spectroscopic studies of the Salmonella enterica adenosyltransferase enzyme SeCobA: molecular-level insight into the mechanism of substrate Cob(II)alamin activation (2014), Biochemistry, 53, 7969-7982.
[Pallares 2016] Pallares, I.G.; Moore, T.C.; Escalante-Semerena, J.C.; Brunold, T.C. Spectroscopic Studies of the EutT Adenosyltransferase from Salmonella enterica: Mechanism of Four-Coordinate Co(II)Cbl Formation (2016), J. Am. Chem. Soc., 138, 3694-3704.
[Moore 2014] Moore, T.C.; Mera, P.E.; Escalante-Semerena, J.C. The EutT enzyme of Salmonella enterica is a unique ATP:Cob(I)alamin adenosyltransferase metalloprotein that requires ferrous ions for maximal activity (2014), J. Bacteriol., 196, 903-910.
[Costa 2018] Costa, F.G.; Escalante-Semerena, J.C. A new class of EutT ATP Co(I)rrinoid adenosyltransferases found in Listeria monocytogenes and other Firmicutes does not require a metal ion for activity (2018), Biochemistry, 57, 5076-5087 .
[Stracey 2018] Stracey, N.G.; Costa, F.G.; Escalante-Semerena, J.C.; Brunold, T.C. Spectroscopic study of the EutT adenosyltransferase from Listeria monocytogenes evidence for the formation of a four-coordinate cob(II)alamin intermediate (2018), Biochemistry, 57, 5088-5095 .
[Ortiz de Orue Lucana 2016] Ortiz de Orue Lucana, D.; Hickey, N.; Hensel, M.; Klare, J.P.; Geremia, S.; Tiufiakova, T.; Torda, A.E. The crystal structure of the C-terminal domain of the Salmonella enterica PduO protein an old fold with a new heme-binding mode (2016), Front. Microbiol., 7, 1010 .